col22a1 (ZFIN:ZDB-GENE-090827-2)
GO-CAM causal activity model. Organism: Danio rerio.

Annotated activities:
- col22a1 acts causally upstream of or within blood vessel morphogenesis [mutant phenotype: PMID 19501583]
- col22a1 acts causally upstream of or within fin regeneration [mutant phenotype: PMID 19501583]
- col22a1 acts causally upstream of or within caudal fin morphogenesis [mutant phenotype: PMID 19501583]
- col22a1 acts causally upstream of or within embryonic caudal fin morphogenesis [mutant phenotype: PMID 19501583]
- col22a1 acts causally upstream of or within muscle attachment [genetic interaction: PMID 24131632]